Promising Therapeutic Candidate for Myocardial Ischemia/Reperfusion Injury: What Are the Possible Mechanisms and Roles of Phytochemicals?
Promising Therapeutic Candidate for Myocardial Ischemia/Reperfusion Injury: What Are the Possible Mechanisms and Roles of Phytochemicals?. Cong Chen, et al. Front Cardiovasc Med. 2021;8:792592. PMC8893235, F2

The simplified mechanism scheme of phytochemicals in cardiovascular disease. Phytochemicals reduce the phosphorylation of STAT3 by inhibiting JAK2, which is activated following the binding of cytokines and cognate receptors. Inhibition of the JAK/STAT pathway leads to decreasing of iNOS and NLRP3/IL-1β levels, and thus protects against oxidative stress and inflammation. Activation of the AMPK signaling pathway may also play a key role in the anti-inflammation, further acting on the mTOR and Nrf2 factors and participating in the actions of phytochemicals on oxidative stress, apoptosis, and autophagy. Moreover, the NF-κB signaling pathway, activated by the BRCA1, JNK, and AKT, promotes the expression of TNF-α and IL-6, which regulate inflammation and apoptosis. The phytochemicals are also against apoptosis and inhibit Ca2+ accumulation via the STIM1 pathway. The PI3K-AKT signaling pathway is activated by many types of cellular stimuli or toxic insults, activates downstream mTOR, eNOS, and NF-κB, and sequentially regulates the inflammation and apoptosis.

Text mining of the figure suggests these Homo sapiens genes: JAK2, BRCA1, PSD, DES, ULK1, ULK2, BNIP3
Text mining of the figure suggests these Mus musculus genes: Jak2, Brca1, 1T, ba, Psd, Des, Ulk1, Ulk2, Hif1a, Bnip3
